centrobin
KEGG ortholog K16468
Symbol: CNTROB

## Functional classification
* KEGG Orthology (KO) > Brite Hierarchies > Protein families: genetic information processing > Chromosome and associated proteins
* Chromosome and associated proteins > Eukaryotic type > Centrosome formation proteins > Centriole proteins
* Chromosome and associated proteins > Eukaryotic type > Centrosome formation proteins > Centrosome duplication proteins > Centriole replication proteins

## Genes in model organisms
* Homo sapiens (human): CNTROB
* Mus musculus (house mouse): Cntrob
* Rattus norvegicus (rat): Cntrob
* Danio rerio (zebrafish): cntrob

## References
* Zou C et al. Centrobin: a novel daughter centriole-associated protein that is required for centriole duplication. J Cell Biol 171:437-45 (2005) PMID:16275750
